3-phenoxybenzylalcohol
Rattus norvegicus, Comparative Toxicogenomics Database, MeSH C064809

Interactions in context:
- 3-phenoxybenzylalcohol binds to and results in increased activity of NR1I2 protein (PMID 31538121)
- 3-phenoxybenzylalcohol binds to and results in increased activity of PPARA protein (PMID 31538121)
